Gene cluster studied by experiment.
Organism: Bacteroides thetaiotaomicron
Genome: AE015928.1 , 417722-455321
Loci: BT_0348-BT_0369
Evidence: RT-qPCR, isothermal titration calorimetry, enzyme activity assay, gene deletion mutant and growth assay, high performance anion exchange chromatography
PMID: 29255254+22686399+21339299

Genes in order:

BT_0348, 1-1545 (-): CAZyme, GH51_1
BT_0349, 1615-4023 (-): CAZyme, GH146
BT_0350, 4128-5723 (-): xylulose kinase (xylulokinase)
BT_0351, 5913-7442 (-): L-arabinose isomerase
BT_0352, 7523-7885 (-): conserved hypothetical protein
BT_0353, 7922-8605 (-): putative sugar epimerase/aldolase
BT_0354, 8611-9288 (-): signal transduction protein, NUDIX
BT_0355, 9310-11004 (-): transporter, TC 2.A.21.3.19
BT_0356, 11030-12169 (-): aldose 1-epimerase precursor
BT_0357, 12505-12753 (+): hypothetical protein
BT_0358, 12774-13667 (-): transposase
BT_0359, 13700-14047 (-): hypothetical protein
BT_0360, 14291-16216 (-): CAZyme, GH43_4
BT_0361, 16251-18056 (-): SusD homolog
BT_0362, 18082-21231 (-): transporter, TC 1.B.14.6.1
BT_0363, 21236-23011 (-): SusD homolog
BT_0364, 23024-26107 (-): transporter, TC 1.B.14.6.1
BT_0365, 26127-28406 (-): Concanavalin A-like lectin/glucanase
BT_0366, 28666-32928 (-): transcription factor, HTH_AraC,HTH_AraC,DBD-SUPERFAMILY + 0035607
BT_0367, 33084-34625 (+): CAZyme, GH43_4
BT_0368, 34651-36633 (+): CAZyme, GH51_2
BT_0369, 36635-37600 (+): CAZyme, GH43_29

Name of this entry: arabinan degradation locus of Bacteroides thetaiotaomicron (PUL0302).